Transport systems of one family in the Transporter Classification Database (Recognized transporters of unknown biochemical mechanism).

Archaeal DNA transfer complex, CedB (597 aas; VirB4 homologue), CedA (260 aas; transmembrane protein with 7 TMSs), CedA1 (78 aas, 2 TMSs), CedA2 (52 aas; 2 TMSs) (van Wolferen et al. 2016). All four proteins form a complex. Ups type IV pili play an unknown role in the DNA transfer process.
  Example: CedA/A1/A2/B of Sulfolobus acidocaldarius
  Substrates: deoxyribonucleic acid
  Proteins: cedB (Q4JAQ5) - DNA import protein CedB - Sulfolobus acidocaldarius (strain ATCC 33909 / DSM 639 / JCM 8929 / NBRC 15157 / NCIMB 11770) - 1 TMS; cedA (Q4JB69) - DNA import protein CedA - Sulfolobus acidocaldarius (strain ATCC 33909 / DSM 639 / JCM 8929 / NBRC 15157 / NCIMB 11770) - 7 TMS; cedA1 (Q4JB68) - DNA import protein CedA1 - Sulfolobus acidocaldarius (strain ATCC 33909 / DSM 639 / JCM 8929 / NBRC 15157 / NCIMB 11770) - 2 TMS; cedA2 (Q4JB70) - DNA import protein CedA2 - Sulfolobus acidocaldarius (strain ATCC 33909 / DSM 639 / JCM 8929 / NBRC 15157 / NCIMB 11770) - 2 TMS

The entry described above is The Crenarchaeal System for Exchange of DNA (Ced) Family (TC 9.A.53).